RHEA:48336: a neolactoside nLc6Cer(d18:1(4E)) + GDP-beta-L-fucose = a neolactoside III(3)-alpha-Fuc-nLc6Cer(d18:1(4E)) + GDP + H(+)

Left side:
- a neolactoside nLc6Cer(d18:1(4E)) [β-D-Gal-(1→4)-β-D-GlcNAc-(1→3)-β-D-Gal-(1→4)-β-D-GlcNAc-(1→3)-β-D-Gal-(1→4)-β-D-Glc-(1↔1')-Cer]: CHEBI:61610; formula C59H102N3O33R, charge 0; SMILES *C(=O)N[C@@H](CO[C@@H]1O[C@H](CO)[C@@H](O[C@@H]2O[C@H](CO)[C@H](O)[C@H](O[C@@H]3O[C@H](CO)[C@@H](O[C@@H]4O[C@H](CO)[C@H](O)[C@H](O[C@@H]5O[C@H](CO)[C@@H](O[C@@H]6O[C@H](CO)[C@H](O)[C@H](O)[C@H]6O)[C@H](O)[C@H]5NC(C)=O)[C@H]4O)[C@H](O)[C@H]3NC(C)=O)[C@H]2O)[C@H](O)[C@H]1O)[C@H](O)/C=C/CCCCCCCCCCCCC
- GDP-beta-L-fucose [GDP-β-L-fucose(2−)]: CHEBI:57273; formula C16H23N5O15P2, charge -2; SMILES C[C@@H]1O[C@H](OP(=O)([O-])OP(=O)([O-])OC[C@H]2O[C@@H](n3cnc4c(=O)[nH]c(N)nc43)[C@H](O)[C@@H]2O)[C@@H](O)[C@H](O)[C@@H]1O
Right side:
- a neolactoside III(3)-alpha-Fuc-nLc6Cer(d18:1(4E)) [β-D-Gal-(1→4)-β-D-GlcNAc-(1→3)-β-D-Gal-(1→4)-[α-L-Fuc-(1→3)]-β-D-GlcNAc-(1→3)-β-D-Gal-(1→4)-β-D-Glc-(1↔1')-Cer]: CHEBI:90307; formula C65H112N3O37R, charge 0; SMILES *C(=O)N[C@@H](CO[C@@H]1O[C@H](CO)[C@@H](O[C@@H]2O[C@H](CO)[C@H](O)[C@H](O[C@@H]3O[C@H](CO)[C@@H](O[C@@H]4O[C@H](CO)[C@H](O)[C@H](O[C@@H]5O[C@H](CO)[C@@H](O[C@@H]6O[C@H](CO)[C@H](O)[C@H](O)[C@H]6O)[C@H](O)[C@H]5NC(C)=O)[C@H]4O)[C@H](O[C@@H]4O[C@@H](C)[C@@H](O)[C@@H](O)[C@@H]4O)[C@H]3NC(C)=O)[C@H]2O)[C@H](O)[C@H]1O)[C@H](O)/C=C/CCCCCCCCCCCCC
- GDP [GDP(3−)]: CHEBI:58189; formula C10H12N5O11P2, charge -3; SMILES Nc1nc2c(ncn2[C@@H]2O[C@H](COP(=O)([O-])OP(=O)([O-])[O-])[C@@H](O)[C@H]2O)c(=O)[nH]1
- H(+) [hydron]: CHEBI:15378; formula H, charge 1; SMILES [H+]
Reaction SMILES (left to right): *C(=O)N[C@@H](CO[C@@H]1O[C@H](CO)[C@@H](O[C@@H]2O[C@H](CO)[C@H](O)[C@H](O[C@@H]3O[C@H](CO)[C@@H](O[C@@H]4O[C@H](CO)[C@H](O)[C@H](O[C@@H]5O[C@H](CO)[C@@H](O[C@@H]6O[C@H](CO)[C@H](O)[C@H](O)[C@H]6O)[C@H](O)[C@H]5NC(C)=O)[C@H]4O)[C@H](O)[C@H]3NC(C)=O)[C@H]2O)[C@H](O)[C@H]1O)[C@H](O)/C=C/CCCCCCCCCCCCC.C[C@@H]1O[C@H](OP(=O)([O-])OP(=O)([O-])OC[C@H]2O[C@@H](N3/C=N\C4=C3N=C(N)NC4=O)[C@H](O)[C@@H]2O)[C@@H](O)[C@H](O)[C@@H]1O>>*C(=O)N[C@@H](CO[C@@H]1O[C@H](CO)[C@@H](O[C@@H]2O[C@H](CO)[C@H](O)[C@H](O[C@@H]3O[C@H](CO)[C@@H](O[C@@H]4O[C@H](CO)[C@H](O)[C@H](O[C@@H]5O[C@H](CO)[C@@H](O[C@@H]6O[C@H](CO)[C@H](O)[C@H](O)[C@H]6O)[C@H](O)[C@H]5NC(C)=O)[C@H]4O)[C@H](O[C@@H]4O[C@@H](C)[C@@H](O)[C@@H](O)[C@@H]4O)[C@H]3NC(C)=O)[C@H]2O)[C@H](O)[C@H]1O)[C@H](O)/C=C/CCCCCCCCCCCCC.NC1=NC2=C(N=CN2[C@@H]2O[C@H](COP(=O)([O-])OP(=O)([O-])[O-])[C@@H](O)[C@H]2O)C(=O)N1.[H+]
Status: approved, chemically balanced.
Specific form of: a neolactoside nLc6Cer + GDP-beta-L-fucose = beta-D-galactosyl-(1->4)-N-acetyl-beta-D-glucosaminyl-(1->3)-beta-D-galactosyl-(1->4)-[alpha-L-fucosyl-(1->3)]-N-acetyl-beta-D-glucosaminyl-(1->3)-beta-D-galactosyl-(1->4)-beta-D-glucosyl-(1<->1')-ceramide + GDP + H(+) (RHEA:48364)

Enzymes curated in Swiss-Prot (5 proteins, 5 organisms):
- Homo sapiens (Human): FUT5, 4-galactosyl-N-acetylglucosaminide 3-alpha-L-fucosyltransferase FUT5 (Q11128; physiological direction left-to-right; experimental; PMID:7721776)
- Gorilla gorilla gorilla (Western lowland gorilla): FUT5, 4-galactosyl-N-acetylglucosaminide 3-alpha-L-fucosyltransferase FUT5 (Q8HYJ7; physiological direction left-to-right; by similarity)
- Hylobates lar (Lar gibbon) (White-handed gibbon): FUT5, 4-galactosyl-N-acetylglucosaminide 3-alpha-L-fucosyltransferase FUT5 (Q8HYJ3; physiological direction left-to-right; by similarity)
- Pan troglodytes (Chimpanzee): FUT5, 4-galactosyl-N-acetylglucosaminide 3-alpha-L-fucosyltransferase FUT5 (P56433; physiological direction left-to-right; by similarity)
- Pongo pygmaeus (Bornean orangutan): FUT5, 4-galactosyl-N-acetylglucosaminide 3-alpha-L-fucosyltransferase FUT5 (Q8HYJ4; physiological direction left-to-right; by similarity)

Literature: PMID:7721776
